TM4SF1 (Homo sapiens): relations recorded in Comparative Toxicogenomics Database
Gene-to-gene relations here were derived automatically, often by joining two papers through a shared chemical. They need not mean that one gene acts on the other.

TM4SF1 has its expression controlled by EGF [PMID 24758408]; NAT10 [PMID 35877022]; NOG [PMID 27188386]; PIK3CA [PMID 20453058]; PPARA [PMID 19710929]; TGFB1 [PMID 30165855].
TM4SF1 is affected by (-)-epigallocatechin 3-gallate [PMID 22079256]; 17beta-estradiol [PMID 19167446, 24758408, 30165855, 31646340]; 17beta-hydroxy-5alpha-androstan-3-one [PMID 29581250]; 2,2',5,5'-tetrachlorobiphenyl [PMID 36804509]; 2,3,7,8-tetrachlorodibenzodioxine [PMID 12377990, 21570461, 21802500, 22574217, 26238291, 30096437 and 3 more]; Arsenic Trioxide [PMID 20458559, 22521957]; CGP 52608 [PMID 28238834]; Enterolactone [PMID 19167446]; Gold [PMID 29705079]; L-ascorbic acid [PMID 17639512]; Lactic Acid [PMID 30851411]; afimoxifene [PMID 21233418]; aflatoxin B1 [PMID 20106945, 27153756]; aristolochic acid A [PMID 33212167]; arsenite(3-) [PMID 31646340]; benzo[a]pyrene [PMID 19770486, 20064835, 20106945, 21802500, 22228805, 26238291 and 2 more]; beta-naphthoflavone [PMID 32858204]; bexarotene [PMID 17178900]; bis(2-ethylhexyl) phthalate [PMID 31163220]; bisphenol A [PMID 25181051, 27685785, 29275510, 30903817, 30951980, 32156529]; cadmium atom [PMID 16439709, 23369406, 31646340, 36321828]; cadmium dichloride [PMID 12634122]; calcitriol [PMID 16002434, 21592394, 26485663]; carbamazepine [PMID 25979313]; chloropicrin [PMID 26352163].
TM4SF1 is affected by coumestrol [PMID 19167446]; crocidolite asbestos [PMID 25351596, 29523930]; cyclophosphamide [PMID 17403535]; cyclosporin A [PMID 19159671, 19770486, 20106945, 27989131]; dichromium trioxide [PMID 12634122]; dioxygen [PMID 24236059]; dorsomorphin [PMID 27188386]; estrogen [PMID 21233418]; ethylparaben [PMID 37690743]; folic acid [PMID 17320366, 21867686, 25629700]; fulvestrant [PMID 31601247, 31646340]; isoflavones [PMID 16365062, 17374662]; ivermectin [PMID 32959892]; lead diacetate [PMID 12634122]; leflunomide [PMID 28988120]; lithium chloride [PMID 15711924]; methylisothiazolinone [PMID 31629900]; methylmercury chloride [PMID 28001369]; methylparaben [PMID 31745603]; nickel sulfate [PMID 22714537]; paracetamol [PMID 22230336, 29067470, 33387578]; phenylmercury acetate [PMID 26272509, 27188386]; pirinixic acid [PMID 19710929]; piroxicam [PMID 21858171]; potassium chromate [PMID 22079256].
TM4SF1 is affected by quercetin [PMID 17639512, 21632981]; silicon dioxide [PMID 25351596, 25895662]; sodium arsenite [PMID 12377979, 12634122]; sodium dodecyl sulfate [PMID 31734321]; sunitinib [PMID 31533062]; tamoxifen [PMID 14699072, 17555576]; tert-butyl hydroperoxide [PMID 12766906, 15336504]; testosterone [PMID 21592394]; tetrathiomolybdate(2-) [PMID 37290678]; tunicamycin [PMID 33545341]; valproic acid [PMID 17292431, 23179753, 25979313, 28001369, 29154799, 29427782].
TM4SF1 is in a complex with RORA.